Organism: Homo sapiens
Source: DIANA-TarBase

Experimentally supported targets (117):
ZBTB5, ZNF451, OTUD1, CRIPT, AHRR, PAQR3, AQR, OAS3, KANSL1L, LNPEP, DAZAP2, E2F7, KDM5B, ZNF100, CMTR2, ZNF92, SLAIN2, SF3B3, FEM1C, SAMD8, TARDBP, EOGT, HNRNPU, OSBPL11, ZNF138,
ZNF737, ZBTB41, ZNF107, ZNF614, RRM2B, CYP4F3, NUP153, DCPH1, GNG2, GLCE, BRD1, CHD9, SOCS4, NR1D2, ZFP36L1, SIRT1, PIGB, TMOD2, CSNK1G3, PDE4D, PSMA1, LMBRD2, HECA, HIPK2, PAN3,
CMPK1, CCNA2, PROSER1, SGO1, TAOK1, PAPOLG, CTNNB1, FOXO1, USP1, PLEKHA3, FKTN, TMEM9B, DESI1, ZNHIT3, GSKIP, ZBTB37, TSC22D4, FAM91A1, PEX5L, EDEM3, SRPK2, PTP4A1, MDM2, ZFYVE16, TNIK,
ZNF254, ST8SIA4, CCNT2, CMKLR1, NBN, FAM135A, ZNF236, CRYBG1, DUSP5, ZFTA, UBE3A, SP3, DDX3X, SLC4A7, FBXO45, NDUFA12, ZNF28, NIPA1, SHOC2, PRPF39, FECH, PLAG1, IRF2, ZBTB7A, TANK,
AEBP2, TNFSF13B, ZMAT3, SMAD4, SLC9A9, SSH2, AKAP11, SYNRG, UBE2D3, IKZF2, NHLRC2, ZNF91, DPYSL2, RBM26, USP48, BCL11A, ZNF160

microRNA: hsa-miR-944
